tRNA Charging in Escherichia coli ED1a
Subsystem of iECED1_1282, a genome-scale metabolic model of Escherichia coli ED1a. It holds 22 reactions and 23 genes.

- L-Alanine + ATP + TRNA(Ala) → L-Alanyl-tRNA(Ala) + AMP + Diphosphate in the cytosol. Alanyl-tRNA synthetase (EC 6.1.1.7), encoded by alaS. MetaNetX MNXR95701.
- L-Asparagine + ATP + TRNA Asn → AMP + L-Asparaginyl-tRNA(Asn) + Diphosphate in the cytosol. Asparaginyl-tRNA synthetase (EC 6.1.1.22), encoded by asnS. KEGG R03648; MetaNetX MNXR96064.
- L-Aspartate + ATP + TRNA(Asp) → AMP + L-Aspartyl-tRNA(Asp) + Diphosphate in the cytosol. Aspartyl-tRNA synthetase (EC 6.1.1.12, 6.1.1.23), encoded by aspS. KEGG R05577; MetaNetX MNXR96101.
- L-Arginine + ATP + TRNA(Arg) → AMP + L-Arginyl-tRNA(Arg) + Diphosphate in the cytosol. Arginyl-tRNA synthetase (EC 6.1.1.19), encoded by argS. KEGG R03646; MetaNetX MNXR95950.
- ATP + L-Cysteine + TRNA(Cys) → AMP + L-Cysteinyl-tRNA(Cys) + Diphosphate in the cytosol. Cysteinyl-tRNA synthetase (EC 6.1.1.16, 6.1.1.15), encoded by cysS. KEGG R03650; MetaNetX MNXR97018.
- ATP + L-Glutamine + TRNA(Gln) → AMP + L-Glutaminyl-tRNA(Gln) + Diphosphate in the cytosol. Glutaminyl-tRNA synthetase (EC 6.1.1.18), encoded by glnS. KEGG R03652; MetaNetX MNXR100257.
- ATP + Glycine + TRNA(Gly) → AMP + Glycyl-tRNA(Gly) + Diphosphate in the cytosol. Glycyl-tRNA synthetase (EC 6.1.1.14), encoded by glyS and glyQ. KEGG R03654; MetaNetX MNXR100365.
- ATP + L-Histidine + TRNA(His) → AMP + L-Histidyl-tRNA(His) + Diphosphate in the cytosol. Histidyl-tRNA synthetase (EC 6.1.1.21), encoded by hisS. KEGG R03655; MetaNetX MNXR100643.
- ATP + L-Isoleucine + TRNA(Ile) → AMP + L-Isoleucyl-tRNA(Ile) + Diphosphate in the cytosol. Isoleucyl-tRNA synthetase (EC 6.1.1.5), encoded by ileS. KEGG R03656; MetaNetX MNXR100820.
- ATP + L-Leucine + TRNA(Leu) → AMP + L-Leucyl-tRNA(Leu) + Diphosphate in the cytosol. Leucyl-tRNA synthetase (EC 6.1.1.4), encoded by leuS. KEGG R03657; MetaNetX MNXR101053.
- ATP + L-Methionine + TRNA(Met) → AMP + L-Methionyl-tRNA (Met) + Diphosphate in the cytosol. Methionyl-tRNA synthetase (EC 6.1.1.10), encoded by metG. KEGG R03659; MetaNetX MNXR101488.
- 10-Formyltetrahydrofolate + L-Methionyl-tRNA (Met) → N-Formylmethionyl-tRNA + H+ + 5,6,7,8-Tetrahydrofolate in the cytosol. Methionyl-tRNA formyltransferase (EC 2.1.2.9), encoded by fmt. KEGG R03940; MetaNetX MNXR99604.
- ATP + L-Phenylalanine + TRNA(Phe) → AMP + L-Phenylalanyl-tRNA(Phe) + Diphosphate in the cytosol. Phenylalanyl-tRNA synthetase (EC 6.1.1.20), encoded by pheT and pheS. KEGG R03660; MetaNetX MNXR102634.
- ATP + L-Proline + TRNA(Pro) → AMP + Diphosphate + L-Prolyl-tRNA(Pro) in the cytosol. Prolyl-tRNA synthetase (EC 6.1.1.15), encoded by proS. KEGG R03661; MetaNetX MNXR103208.
- ATP + L-Lysine + TRNA(Lys) → AMP + L-Lysine-tRNA (Lys) + Diphosphate in the cytosol. Lysyl-tRNA synthetase (EC 6.1.1.6), encoded by lysS. KEGG R03658; MetaNetX MNXR101264.
- ATP + L-Serine + TRNA(Ser) → AMP + Diphosphate + L-Seryl-tRNA(Ser) in the cytosol. Seryl-tRNA synthetase (EC 6.1.1.11), encoded by serS. KEGG R03662; MetaNetX MNXR104350.
- ATP + L-Serine + TRNA(SeCys) → AMP + Diphosphate + L-Seryl-tRNA(Sec) in the cytosol. Seryl-tRNA synthetase (selenocystein) (EC 6.1.1.11), encoded by serS. MetaNetX MNXR104309.
- Selenophosphate + L-Seryl-tRNA(Sec) → H+ + Phosphate + L-Selenocysteinyl-tRNA(Sec) in the cytosol. Selenocysteine synthase (EC 2.9.1.1), encoded by selA. KEGG R08219; MetaNetX MNXR104314.
- ATP + L-Threonine + TRNA(Thr) → AMP + Diphosphate + L-Threonyl-tRNA(Thr) in the cytosol. Threonyl-tRNA synthetase (EC 6.1.1.3), encoded by thrS. KEGG R03663; MetaNetX MNXR104848.
- ATP + TRNA(Tyr) + L-Tyrosine → AMP + Diphosphate + L-Tyrosyl-tRNA(Tyr) in the cytosol. Tyrosyl-tRNA synthetase (EC 6.1.1.1), encoded by tyrS. KEGG R02918; MetaNetX MNXR105001.
- ATP + TRNA(Trp) + L-Tryptophan → AMP + Diphosphate + L-Tryptophanyl-tRNA(Trp) in the cytosol. Tryptophanyl-tRNA synthetase (EC 6.1.1.2), encoded by trpS. KEGG R03664; MetaNetX MNXR104948.
- ATP + TRNA(Val) + L-Valine → AMP + Diphosphate + L-Valyl-tRNA(Val) in the cytosol. Valyl-tRNA synthetase (EC 6.1.1.9), encoded by valS. KEGG R03665; MetaNetX MNXR105186.

Genes: alaS, asnS, aspS, argS, cysS, fmt, glnS, glyS, glyQ, hisS, ileS, leuS, metG, pheT, pheS, proS, selA, lysS, serS, thrS, tyrS, trpS, valS